# Smrt-Sin3A-Hdac7 complex
Organism: Mus musculus
Source: CORUM 5.0

Subunits:
Hdac7
Ncor2
Sin3a